Overview the dual roles of NPR receptors across malignancies
The role and clinical value of natriuretic peptide receptor family in malignant tumor. Chuqi Quan, et al. Cell Death Discov. 2025;11(NA). PMC12394403, F2

NPRA is an oncogene. NPRA promotes proliferation, invasion, and angiogenesis in breast, gastric, and squamous cell carcinomas through activation of STAT3-MMP9, HIF-1α-VEGF pathways, and that its pro-carcinogenic effects are conserved across a wide range of tumors. NPRB changes in the level of its ligand, CNP, correlate with prostate cancer progression. NPRC exhibits dual functions: it promotes tumor progression by scavenging natriuretic peptides in prostate and colorectal cancers, whereas it exerts an oncogenic role through the suppression of the PI3K/AKT signaling pathway in osteosarcoma

Text mining of the figure suggests these Homo sapiens genes: CNP, BCYRN1, STAT3, OPA1, MMP9, CPT1B, MSC, MFN2
Text mining of the figure suggests these Mus musculus genes: Cnp, Hif1a, Stat3, Opa1, Mmp9, Cpt1b, Msc, Mfn2
